Module: Polyamine biosynthesis, arginine => agmatine => putrescine => spermidine
KEGG module M00133
Class: Pathway modules > Amino acid metabolism > Polyamine biosynthesis

## Reaction steps
1. L-Arginine => Agmatine. L-Arginine <=> Agmatine + CO2 (R00566, EC 4.1.1.19); catalysed by arginine decarboxylase (adiA, K01584), arginine decarboxylase (speA, K01585), arginine decarboxylase (pdaD, K02626). Genes: E. coli adiA, speA.
2. Agmatine => Putrescine. Agmatine + H2O <=> Putrescine + Urea (R01157, EC 3.5.3.11); catalysed by agmatinase (speB, K01480). Genes: human AGMAT; E. coli speB.
3. New starting compound: S-Adenosyl-L-methionine => S-Adenosylmethioninamine. S-Adenosyl-L-methionine + H+ <=> S-Adenosylmethioninamine + CO2 (R00178, EC 4.1.1.50); catalysed by S-adenosylmethionine decarboxylase (speD, AMD1, K01611). Genes: human AMD1; budding yeast SPE2; Arabidopsis SAMDC, AT3G25570, AT5G15950, BUD2; E. coli speD.
4. S-Adenosylmethioninamine + Putrescine => Spermidine. S-Adenosylmethioninamine + Putrescine <=> 5'-Methylthioadenosine + Spermidine (R01920, EC 2.5.1.16); catalysed by spermidine synthase (speE, SRM, K00797). Genes: human SRM; budding yeast SPE3; Arabidopsis SPDS1, SPDS2, SPDS3; E. coli speE.

## Required orthologs, block by block
1. arginine decarboxylase (adiA, K01584) or arginine decarboxylase (speA, K01585) or arginine decarboxylase (pdaD, K02626)
2. agmatinase (speB, K01480)
3. S-adenosylmethionine decarboxylase (speD, AMD1, K01611)
4. spermidine synthase (speE, SRM, K00797)

## Logical definition
(K01584,K01585,K02626) K01480 K01611 K00797

## Pathways
- Arginine and proline metabolism (map00330)
- Metabolic pathways (map01100)
